PANK1 (pantothenate kinase 1)
Signalling relations curated in SPIKE. Organism: Homo sapiens.

- Interacts with: CFL1 (IP) [PMID 16713569]; YWHAZ [PMID 15161933]